# HutC regulon

Organism: Pseudomonas mendocina ymp
Source: RegPrecise 3
Regulator type: Transcription factor
Regulation mode: repressor
Size: 6 genes in 2 operons
Method: comparative genomics reconstruction; positions are relative to the first gene's start codon

Regulated operons:
- hutI-hutG2-COG3314-hutU-hutH. Sites: CCAAATGTATATACATGGTC at -220 (score 3.8); CATATTGTATATACAAAACA at -35 (score 4.4). Genes: hutI (Pmen_4073): Imidazolonepropionase (EC 3.5.2.7); hutG2 (Pmen_4072): Formiminoglutamase (EC 3.5.3.8); COG3314 (Pmen_4071): Predicted histidine uptake transporter; hutU (Pmen_4070): Urocanate hydratase (EC 4.2.1.49); hutH (Pmen_4069): Histidine ammonia-lyase (EC 4.3.1.3).
- hutD. Sites: TGTTTTGTATATACAATATG at -212 (score 4.6); GACCATGTATATACATTTGG at -27 (score 4.2). Genes: hutD (Pmen_4074): Conserved hypothetical protein related to histidine degradation.

Biological process: Histidine utilization
Effector: cis-Urocanic acid
Regulator family: GntR/Others
Regulator locus tag: Pmen_4068
Regulog: HutC - Pseudomonadaceae
